MNXR176890: ALG10

Reaction: CPD-5170 (MNXM1370988) + a dolichyl beta-D-glucosyl phosphate (MNXM728545) = C80 dolichol phosphate (MNXM731232) + dolichyl diphosphooligosaccharide (MNXM738534)
Not balanced or not checked.
EC numbers: 2.4.1.256 (dolichyl-P-Glc:Glc2Man9GlcNAc2-PP-dolichol alpha-1,2-glucosyltransferase)

The same reaction in each source database:
- ModelSEED rxn24099 (ALG10; Dol-P-Glc:Glc2Man9GlcNAc2-PP-Dol alpha-1,2-glucosyltransferase; RXN-5472.c): CPD-166 + CPD-5170 = H+ + DOLICHOLP + OLIGOSACCHARIDE-DIPHOSPHODOLICHOL
- ModelSEED rxn24100 (ALG10; Dol-P-Glc:Glc2Man9GlcNAc2-PP-Dol alpha-1,2-glucosyltransferase; RXN-5472.r): CPD-166 + CPD-5170 = H+ + DOLICHOLP + OLIGOSACCHARIDE-DIPHOSPHODOLICHOL
